Pathway: fatty acid biosynthesis
Organism: Pectobacterium carotovorum subsp. carotovorum (strain PC1)

Class: Lipid metabolism

Member: Acyl carrier protein, gene acpP (PC1_2502), UniProt C6DKT2
  Location: Cytoplasm
  Function: Carrier of the growing fatty acid chain in fatty acid biosynthesis.
  Evidence for the pathway: by sequence model
Member: 3-hydroxydecanoyl-[acyl-carrier-protein] dehydratase, gene fabA (PC1_2552), UniProt C6DKY2, EC 4.2.1.59, 5.3.3.14
  a (3R)-hydroxyacyl-[ACP] = a (2E)-enoyl-[ACP] + H2O [RHEA:13097]
  (3R)-hydroxydecanoyl-[ACP] = (2E)-decenoyl-[ACP] + H2O [RHEA:41860]
  (2E)-decenoyl-[ACP] = (3Z)-decenoyl-[ACP] [RHEA:23568]
  Location: Cytoplasm
  Evidence for the pathway: by sequence model
